Reaction: H2O + Cephalothin <-> Substituted beta-amino acid (SABIO-RK)

Bacteroides fragilis: beta-lactamase (EC 3.5.2.6), ccrA (P25910). Source: Biochemical characterization of the metallo-beta-lactamase CcrA from Bacteroides fragilis TAL3636 (PMID 1510410).
  Cephalothin + H2O => Substituted beta-amino acid; rate law Michaelis-Menten; recombinant; pH 7.2, 25 °C; kcat 29 s^-1, Km(Cephalothin) 3.3e-06 M
Burkholderia pseudomallei: beta-lactamase (EC 3.5.2.6), oxa-57 (Q6ZZZ2). Source: Functional characterization of OXA-57, a class D beta-lactamase from Burkholderia pseudomallei (PMID 15793160).
  H2O + Cephalothin => Substituted beta-amino acid; recombinant; Km(Cephalothin) 0.000163 ± 1.1e-05 M, kcat/Km(Cephalothin) 1730 M^-1 s^-1, kcat 0.28 ± 0.1 s^-1
  Cephalothin + H2O => Substituted beta-amino acid
Citrobacter diversus: beta-lactamase (EC 3.5.2.6).
  H2O + Cephalothin => Substituted beta-amino acid; rate law Michaelis-Menten; pH 7.2, 30 °C; concentration(Cephalothin) 0.0001 to 0.00016 M, kcat 63 ± 3 s^-1, kcat/Km(Cephalothin) 1.3e+06 ± 1.5e+05 M^-1 s^-1, Km(Cephalothin) 4.8e-05 ± 3e-06 M
  Cephalothin + H2O => Substituted beta-amino acid; rate law Michaelis-Menten; pH 7.2, 30 °C; concentration(Cephalothin) 0.0001 to 0.00016 M, kcat 55 ± 6 s^-1, kcat/Km(Cephalothin) 1.3e+06 ± 2e+05 M^-1 s^-1, Km(Cephalothin) 4.1e-05 ± 2e-06 M
Citrobacter freundii: beta-lactamase (EC 3.5.2.6).
  Cephalothin + H2O => Substituted beta-amino acid; pH 8.2; concentration(Cephalothin) 5e-05 to 0.0001 M, Km(Cephalothin) 1.3e-05 ± 1e-06 M, kcat/Km(Cephalothin) 1.6e-05 ± 2e-06 M^-1 s^-1, kcat 210 ± 9 s^-1, concentration(unknown compound) 6e-05 to 0.0001 mg/ml
  Cephalothin + H2O => Substituted beta-amino acid; rate law Michaelis-Menten; recombinant; pH 7, 30 °C; concentration(Cephalothin) 1e-05 to 5e-05 M, Km(Cephalothin) 1.9e-05 M
  H2O + Cephalothin => Substituted beta-amino acid; rate law Inhibition; recombinant; pH 7, 30 °C; Ki(Cefuroxime) 1e-08 M, concentration(Cephalothin) 1.5e-05 to 7e-05 M
  Cephalothin + H2O => Substituted beta-amino acid; rate law Inhibition; recombinant; pH 7, 30 °C; Ki(Ceftazidime) 1e-06 M, concentration(Cephalothin) 1.5e-05 to 7e-05 M
Citrobacter freundii: beta-lactamase (EC 3.5.2.6), ampC (P05193). Source: Substitution of aspartic acid-217 of Citrobacter freundii cephalosporinase and properties of the mutant enzymes (PMID 1972682).
  H2O + Cephalothin => Substituted beta-amino acid
  Cephalothin + H2O => Substituted beta-amino acid
  Cephalothin + H2O => Substituted beta-amino acid; inhibited by Cefmenoxime; rate law Inhibition; recombinant; pH 7, 30 °C; concentration(Cephalothin) 1.5e-05 to 7e-05 M, Ki(Cefmenoxime) 2e-08 M
  Cephalothin + H2O => Substituted beta-amino acid; inhibited by Ceftazidime
  H2O + Cephalothin => Substituted beta-amino acid; inhibited by Ceftazidime
Enterobacter cloacae: beta-lactamase (EC 3.5.2.6).
  H2O + Cephalothin => Substituted beta-amino acid; pH 8.2; kcat/Km(Cephalothin) 2e-05 ± 1e-06 M^-1 s^-1, concentration(Cephalothin) 5e-05 to 0.0001 M, concentration(unknown compound) 0.0001 to 0.0002 mg/ml, kcat 200 ± 8 s^-1, Km(Cephalothin) 9e-06 ± 7e-07 M
  Cephalothin + H2O => Substituted beta-amino acid; pH 8.2; kcat 180 ± 16 s^-1, kcat/Km(Cephalothin) 2e-05 ± 3e-06 M^-1 s^-1, concentration(Cephalothin) 5e-05 to 0.0001 M, concentration(unknown compound) 0.0001 to 0.0002 mg/ml, Km(Cephalothin) 9e-06 ± 1e-06 M
  Cephalothin + H2O => Substituted beta-amino acid; rate law Michaelis-Menten; recombinant; pH 7, 30 °C; kcat/Km(Cephalothin) 8.2e+06 M^-1 s^-1, kcat 84.8 s^-1, Km(Cephalothin) 1e-05 M
  H2O + Cephalothin => Substituted beta-amino acid; rate law Inhibition; recombinant; pH 7, 30 °C; Ki(Penicillin G) 1.6e-06 M
  Cephalothin + H2O => Substituted beta-amino acid; rate law Inhibition; recombinant; pH 7, 30 °C; Ki(Ampicillin) 8.2e-07 M
  H2O + Cephalothin => Substituted beta-amino acid; rate law Inhibition; recombinant; pH 7, 30 °C; Ki(Cefuroxime) 1e-08 M
  Cephalothin + H2O => Substituted beta-amino acid; rate law Inhibition; recombinant; pH 7, 30 °C; Ki(Ceftazidime) 1.1e-05 M
  H2O + Cephalothin => Substituted beta-amino acid; rate law Inhibition; recombinant; pH 7, 30 °C; Ki(Aztreonam) 5.2e-08 M
  Cephalothin + H2O => Substituted beta-amino acid; rate law Inhibition; recombinant; pH 7, 30 °C; Ki(Sulbactam) 0.000707 M
  Cephalothin + H2O => Substituted beta-amino acid; rate law Inhibition; recombinant; pH 7, 30 °C; Ki(3-Aminophenylboronic acid) 0.000109 M
Enterobacter cloacae: beta-lactamase (EC 3.5.2.6), ampC (P05364). Source: Kinetics of turnover of cefotaxime by the Enterobacter cloacae P99 and GCl beta-lactamases: two free enzyme forms of the P99 beta-lactamase detected by a combination of pre- and post-steady state kinetics (PMID 14992604).
  H2O + Cephalothin => Substituted beta-amino acid; rate law Michaelis-Menten; pH 7.5, 25 °C; kcat/Km(Cephalothin) 4.5e+07 M^-1 s^-1, concentration(Cephalothin) 2e-06 to 0.0001 M, kcat 690 ± 30 s^-1, concentration(unknown compound) 1e-06 M, Km(Cephalothin) 1.54e-05 M
  H2O + Cephalothin => Substituted beta-amino acid; inhibited by Cefotaxime; rate law Competitive inhibition; pH 7.5, 25 °C; concentration(unknown compound) 1e-09 M, kcat 690 ± 30 s^-1, Km(Cephalothin) 1.54e-05 M, kcat/Km(Cephalothin) 4.5e+07 M^-1 s^-1, concentration(Cefotaxime) 0 to 1e-06 M, concentration(Cephalothin) 5e-05 M, Ki(Cefotaxime) 2.9e-08 ± 3e-09 M
  H2O + Cephalothin => Substituted beta-amino acid; inhibited by Cefuroxime; rate law Competitive inhibition; pH 7.5, 25 °C; concentration(Cephalothin) 5e-05 M, kcat 690 ± 30 s^-1, concentration(unknown compound) 1e-09 M, kcat/Km(Cephalothin) 4.5e+07 M^-1 s^-1, Ki(Cefuroxime) 1.3e-08 ± 1e-09 M, Km(Cephalothin) 1.54e-05 M, concentration(Cefuroxime) 0 to 6e-07 M
  H2O + Cephalothin => Substituted beta-amino acid
Enterobacter cloacae: beta-lactamase (EC 3.5.2.6), nmcA (P52663). Source: A kinetic study of NMC-A beta-lactamase, an Ambler class A carbapenemase also hydrolyzing cephamycins (PMID 8807798).
  Cephalothin + H2O => Substituted beta-amino acid; recombinant; pH 7, 37 °C; kcat/Km(Cephalothin) 15.2 M^-1 s^-1, kcat 2820 s^-1, Km(Cephalothin) 0.000185 M
Escherichia coli: beta-lactamase (EC 3.5.2.6).
  H2O + Cephalothin => Substituted beta-amino acid; recombinant; kcat/Km(Cephalothin) 1e+05 M^-1 s^-1, kcat 15 ± 1 s^-1, Km(Cephalothin) 0.000181 ± 1.2e-05 M
  H2O + Cephalothin => Substituted beta-amino acid; recombinant; Km(Cephalothin) 0.000247 ± 1.2e-05 M, kcat 74 ± 9 s^-1, kcat/Km(Cephalothin) 3e+05 M^-1 s^-1
  Cephalothin + H2O => Substituted beta-amino acid; recombinant; kcat/Km(Cephalothin) 1e+04 M^-1 s^-1, kcat 5 ± 1 s^-1, Km(Cephalothin) 0.000317 ± 2e-05 M
  H2O + Cephalothin => Substituted beta-amino acid; recombinant; kcat/Km(Cephalothin) 7e+05 M^-1 s^-1, kcat 165 ± 15 s^-1, Km(Cephalothin) 0.000242 ± 1.2e-05 M
  H2O + Cephalothin => Substituted beta-amino acid; pH 7, 37 °C; Km(Cephalothin) 0.00035 ± 0.000117 M, kcat/Km(Cephalothin) 8.6e+05 M^-1 s^-1, kcat 300 ± 30 s^-1
  Cephalothin + H2O => Substituted beta-amino acid; pH 7, 37 °C; kcat/Km(Cephalothin) 2.1e+06 M^-1 s^-1, kcat 48 ± 9 s^-1, Km(Cephalothin) 2.3e-05 ± 3.5e-06 M
  Cephalothin + H2O => Substituted beta-amino acid; pH 8.2; concentration(Cephalothin) 5e-05 to 0.0001 M, Km(Cephalothin) 4.2e-05 ± 2e-06 M, kcat/Km(Cephalothin) 7e-06 ± 1e-06 M^-1 s^-1, concentration(unknown compound) 0.0001 to 0.0002 mg/ml, kcat 300 ± 15 s^-1
  H2O + Cephalothin => Substituted beta-amino acid; recombinant; kcat/Km(Cephalothin) 7e+05 M^-1 s^-1, Km(Cephalothin) 0.000242 ± 1.2e-05 M, kcat 165 ± 15 s^-1
  Cephalothin + H2O => Substituted beta-amino acid; recombinant; Km(Cephalothin) 0.000327 ± 3.3e-05 M, kcat/Km(Cephalothin) 2e+04 M^-1 s^-1, kcat 46 ± 2 s^-1
Escherichia coli: beta-lactamase (EC 3.5.2.6). Source: Kinetic properties of four plasmid-mediated AmpC beta-lactamases (PMID 16189104).
  Cephalothin + H2O => Substituted beta-amino acid; rate law Michaelis-Menten; recombinant; pH 7, 30 °C; kcat 460 ± 30 s^-1, kcat/Km(Cephalothin) 1.2e+07 ± 4e+06 M^-1 s^-1, Km(Cephalothin) 3.8e-05 ± 4e-06 M
  Cephalothin + H2O => Substituted beta-amino acid; rate law Michaelis-Menten; recombinant; pH 7, 30 °C; kcat 160 ± 20 s^-1, kcat/Km(Cephalothin) 7.6e+07 ± 1.4e+07 M^-1 s^-1, Km(Cephalothin) 2.1e-06 ± 2e-07 M
  H2O + Cephalothin => Substituted beta-amino acid; rate law Michaelis-Menten; recombinant; pH 7, 30 °C; kcat 480 ± 25 s^-1, Km(Cephalothin) 3e-05 ± 3e-06 M, kcat/Km(Cephalothin) 1.6e+07 ± 4e+06 M^-1 s^-1
  Cephalothin + H2O => Substituted beta-amino acid; rate law Michaelis-Menten; recombinant; pH 7, 30 °C; kcat 160 ± 20 s^-1, Km(Cephalothin) 2.1e-06 ± 2e-07 M, kcat/Km(Cephalothin) 7.6e+07 ± 1.4e+07 M^-1 s^-1
Escherichia coli: beta-lactamase (EC 3.5.2.6). Source: CMT-type beta-lactamase TEM-125, an emerging problem for extended-spectrum beta-lactamase detection (PMID 16801418).
  H2O + Cephalothin => Substituted beta-amino acid; recombinant; Km(Cephalothin) 0.000311 ± 2.5e-05 M, kcat 7.1 ± 1 s^-1, kcat/Km(Cephalothin) 2e+04 M^-1 s^-1
Escherichia coli: beta-lactamase (EC 3.5.2.6), ampC (P00811). Source: Catalytic mechanism of active-site serine beta-lactamases: role of the conserved hydroxy group of the Lys-Thr(Ser)-Gly triad (PMID 8042993).
  H2O + Cephalothin => Substituted beta-amino acid
  Cephalothin + H2O => Substituted beta-amino acid
  Cephalothin + H2O => Substituted beta-amino acid; rate law Michaelis-Menten; recombinant; Km(Cephalothin) 4.2e-05 ± 2e-06 M, kcat/Km(Cephalothin) 7e+06 ± 1e+06 M^-1 s^-1, kcat 300 ± 15 s^-1
Escherichia coli: beta-lactamase (EC 3.5.2.6), bla (P62593). Source: Effects on substrate profile by mutational substitutions at positions 164 and 179 of the class A TEM(pUC19) beta-lactamase from Escherichia coli (PMID 10438473).
  Cephalothin + H2O => Substituted beta-amino acid; rate law Michaelis-Menten; recombinant; pH 7, 22 °C; Km(Cephalothin) 0.00021 ± 3e-05 M, kcat/Km(Cephalothin) 1.9e+05 ± 4e+04 M^-1 s^-1, concentration(Cephalothin) 8e-05 to 0.0002 M, kcat 41 ± 5 s^-1
  Cephalothin + H2O => Substituted beta-amino acid
Escherichia coli: beta-lactamase (EC 3.5.2.6), bla (P62593). Source: Site-saturation mutagenesis of Tyr-105 reveals its importance in substrate stabilization and discrimination in TEM-1 beta-lactamase (PMID 15326193).
  H2O + Cephalothin => Substituted beta-amino acid; rate law Michaelis-Menten; recombinant; pH 7, 22 °C; concentration(Cephalothin) 3e-05 to 0.0003 M, Km(Cephalothin) 0.000177 ± 2.7e-05 M, kcat/Km(Cephalothin) 5.9e+05 M^-1 s^-1, kcat 105 ± 11 s^-1, concentration(unknown compound) 6e-07 to 6e-06 M
  H2O + Cephalothin => Substituted beta-amino acid
  Cephalothin + H2O => Substituted beta-amino acid
Escherichia coli: beta-lactamase (EC 3.5.2.6), bla (P62593). Source: Beta-ketophosphonates as beta-lactamase inhibitors: Intramolecular cooperativity between the hydrophobic subsites of a class D beta-lactamase (PMID 18572409).
  H2O + Cephalothin => Substituted beta-amino acid; inhibited by Sodium phenyl 4-biphenacylphosphonate; rate law Competitive inhibition; pH 7.5, 25 °C; Km(Cephalothin) 0.00012 M, concentration(Sodium phenyl 4-biphenacylphosphonate) 0 to 0.001 M, concentration(Cephalothin) 0 to 0.0001 M, concentration(unknown compound) 2e-09 M, Ki(Sodium phenyl 4-biphenacylphosphonate) 0.00092 M
  H2O + Cephalothin => Substituted beta-amino acid; inhibited by Sodium phenyl pentafluorophenacylphosphonate; rate law Competitive inhibition; pH 7.5, 25 °C; concentration(unknown compound) 2e-09 M, concentration(Sodium phenyl pentafluorophenacylphosphonate) 0 to 0.001 M, Km(Cephalothin) 0.00012 M, concentration(Cephalothin) 0 to 0.0001 M, Ki(Sodium phenyl pentafluorophenacylphosphonate) 0.000475 M
  H2O + Cephalothin => Substituted beta-amino acid; inhibited by Sodium benzyl phenacylphosphonate; rate law Competitive inhibition; pH 7.5, 25 °C; Ki(Sodium benzyl phenacylphosphonate) 0.00015 M, concentration(Cephalothin) 0 to 0.0001 M, concentration(unknown compound) 2e-09 M, Km(Cephalothin) 0.00012 M, concentration(Sodium benzyl phenacylphosphonate) 0 to 0.001 M
Escherichia coli: beta-lactamase (EC 3.5.2.6), bla (P62593). Source: Cephalosporin substrate specificity determinants of TEM-1 beta-lactamase (PMID 9360991).
  H2O + Cephalothin => Substituted beta-amino acid; rate law Michaelis-Menten; recombinant; pH 7, 30 °C; Km(Cephalothin) 0.000347 ± 1.4e-05 M, kcat/Km(Cephalothin) 3.31e+05 ± 3e+04 M^-1 s^-1, concentration(Cephalothin) 1e-05 to 0.0001 M, kcat 115 ± 3 s^-1
  H2O + Cephalothin => Substituted beta-amino acid
  Cephalothin + H2O => Substituted beta-amino acid
Escherichia coli: beta-lactamase (EC 3.5.2.6), bla (Q47066). Source: Crystal structure of extended-spectrum beta-lactamase Toho-1: insights into the molecular mechanism for catalytic reaction and substrate specificity expansion (PMID 12962487).
  Cephalothin + H2O => Substituted beta-amino acid; recombinant; pH 7, 30 °C; kcat/Km(Cephalothin) 1.2e+07 M^-1 s^-1, Km(Cephalothin) 3.9e-05 M, kcat 480 s^-1
Escherichia coli: beta-lactamase (EC 3.5.2.6), blaTEM-125 (Q6GWS8). Source: CMT-type beta-lactamase TEM-125, an emerging problem for extended-spectrum beta-lactamase detection (PMID 16801418).
  Cephalothin + H2O => Substituted beta-amino acid; recombinant; kcat/Km(Cephalothin) 1.2e+04 M^-1 s^-1, Km(Cephalothin) 0.000387 ± 3e-05 M, kcat 4.6 ± 0.5 s^-1
Escherichia coli: beta-lactamase (EC 3.5.2.6), TEM-1 (Q6SJ61). Source: Catalytic mechanism of active-site serine beta-lactamases: role of the conserved hydroxy group of the Lys-Thr(Ser)-Gly triad (PMID 8042993).
  H2O + Cephalothin => Substituted beta-amino acid; rate law Michaelis-Menten; recombinant; Km(Cephalothin) 0.000166 ± 1.5e-05 M, kcat 95 ± 10 s^-1, kcat/Km(Cephalothin) 5.7e+05 ± 1e+05 M^-1 s^-1
  H2O + Cephalothin => Substituted beta-amino acid
Escherichia coli: beta-lactamase (EC 3.5.2.6), bla (Q8KSA6). Source: Molecular and kinetic comparison of the novel extended-spectrum beta-lactamases CTX-M-25 and CTX-M-26 (PMID 15561863).
  H2O + Cephalothin => Substituted beta-amino acid; recombinant; pH 7, 37 °C; kcat/Km(Cephalothin) 1.2e+06 M^-1 s^-1, kcat 230 s^-1, Km(Cephalothin) 0.00019 M
Escherichia coli: beta-lactamase (EC 3.5.2.6), blaCTX-M-14 (Q9L5C7). Source: Biochemical characterisation of the CTX-M-14 beta-lactamase (PMID 17207608).
  H2O + Cephalothin => Substituted beta-amino acid; rate law Michaelis-Menten; recombinant; pH 7, 30 °C; Km(Cephalothin) 2.7e-05 ± 1.5e-06 M, kcat/Km(Cephalothin) 1.9e+07 ± 1.2e+06 M^-1 s^-1, kcat 510 ± 30 s^-1
Fluoribacter gormanii: beta-lactamase (EC 3.5.2.6), blaFEZ-1 (Q9K578). Source: Probing the specificity of the subclass B3 FEZ-1 metallo-beta-lactamase by site-directed mutagenesis (PMID 15159411).
  Cephalothin + H2O => Substituted beta-amino acid; cofactor Zn2+; rate law Michaelis-Menten; recombinant; pH 6, 30 °C; concentration(Zn2+) 4e-07 M, Km(Cephalothin) 0.00012 M, kcat/Km(Cephalothin) 2.5e+06 M^-1 s^-1, kcat 300 s^-1
  H2O + Cephalothin => Substituted beta-amino acid; cofactor Zn2+
Haemophilus ducreyi: beta-lactamase (EC 3.5.2.6). Source: Purification and characterization of a beta-lactamase from Haemophilus ducreyi in Escherichia coli (PMID 11570857).
  Cephalothin + H2O => Substituted beta-amino acid; rate law Michaelis-Menten; recombinant; pH 7, 37 °C; kcat/Km(Cephalothin) 6e+05 M^-1 s^-1, kcat 280 s^-1, Km(Cephalothin) 0.00045 M
Klebsiella pneumoniae: beta-lactamase (EC 3.5.2.6).
  Cephalothin + H2O => Substituted beta-amino acid; rate law Michaelis-Menten; recombinant; pH 7, 25 °C; Km(Cephalothin) 6.2e-05 M
  Cephalothin + H2O => Substituted beta-amino acid; rate law Michaelis-Menten; recombinant; pH 7, 37 °C; Vmax 9.15e-06 ± 8.333e-07 mol s^-1 g^-1, Km(Cephalothin) 4e-06 ± 3e-07 M
Klebsiella pneumoniae: beta-lactamase (EC 3.5.2.6), bla (P0AD64). Source: Role of Asp104 in the SHV beta-lactamase (PMID 16982784).
  H2O + Cephalothin => Substituted beta-amino acid
  Cephalothin + H2O => Substituted beta-amino acid
  H2O + Cephalothin => Substituted beta-amino acid; rate law Michaelis-Menten; recombinant; pH 7.4, 22 °C; kcat 25 ± 0.7 s^-1, Km(Cephalothin) 4.8e-05 ± 3e-06 M, kcat/Km(Cephalothin) 5e+05 ± 3e+04 M^-1 s^-1
Klebsiella pneumoniae: beta-lactamase (EC 3.5.2.6), Q79F59. Source: Characterization of the active-site residues asparagine 167 and lysine 161 of the IMP-1 metallo beta-lactamase (PMID 11287151).
  H2O + Cephalothin => Substituted beta-amino acid; cofactor Zn2+; recombinant; pH 7; Km(Cephalothin) 2.6e-06 M, kcat/Km(Cephalothin) 1.4e+07 M^-1 s^-1, kcat 35 s^-1
  Cephalothin + H2O => Substituted beta-amino acid; cofactor Zn2+
  H2O + Cephalothin => Substituted beta-amino acid; cofactor Zn2+
Klebsiella pneumoniae: beta-lactamase (EC 3.5.2.6), blaCTX-M-26 (Q8GD10). Source: Molecular and kinetic comparison of the novel extended-spectrum beta-lactamases CTX-M-25 and CTX-M-26 (PMID 15561863).
  H2O + Cephalothin => Substituted beta-amino acid; recombinant; pH 7, 37 °C; kcat/Km(Cephalothin) 4.7e+06 M^-1 s^-1, kcat 530 s^-1, Km(Cephalothin) 0.00011 M
Klebsiella pneumoniae subsp. ozaenae: beta-lactamase (EC 3.5.2.6).
  Cephalothin + H2O => Substituted beta-amino acid; rate law Michaelis-Menten; recombinant; pH 7, 25 °C; Km(Cephalothin) 9.1e-06 M
Kluyvera ascorbata: beta-lactamase (EC 3.5.2.6), Q8VKT5. Source: Characterisation of KLUA-9, a beta-lactamase from extended-spectrum cephalosporin-susceptible Kluyvera ascorbata, and genetic organisation of bla(KLUA-9) (PMID 17196371).
  Cephalothin + H2O => Substituted beta-amino acid; rate law Michaelis-Menten; recombinant; pH 7, 25 °C; kcat 56 ± 2 s^-1, Km(Cephalothin) 4.9e-05 ± 3e-06 M, kcat/Km(Cephalothin) 1.15e+06 ± 1.3e+05 M^-1 s^-1
Moraxella catarrhalis: beta-lactamase (EC 3.5.2.6), bla (Q49095). Source: Characterization of cell-bound papain-soluble beta-lactamases in BRO-1 and BRO-2 producing strains of Moraxella (Branhamella) catarrhalis and Moraxella nonliquefaciens (PMID 1396750).
  Cephalothin + H2O => Substituted beta-amino acid; rate law Michaelis-Menten; pH 7, 30 °C; kcat/Km(Cephalothin) 4e+06 M^-1 s^-1, concentration(Cephalothin) 6e-07 to 6e-06 M, Km(Cephalothin) 1.2e-06 M, kcat 4.6 s^-1
Moraxella catarrhalis: beta-lactamase (EC 3.5.2.6), bla (Q59514). Source: Characterization of cell-bound papain-soluble beta-lactamases in BRO-1 and BRO-2 producing strains of Moraxella (Branhamella) catarrhalis and Moraxella nonliquefaciens (PMID 1396750).
  H2O + Cephalothin => Substituted beta-amino acid; rate law Michaelis-Menten; pH 7, 30 °C; kcat/Km(Cephalothin) 5.5e+06 M^-1 s^-1, concentration(Cephalothin) 4.5e-07 to 4.5e-06 M, Km(Cephalothin) 9e-07 M, kcat 4.9 s^-1
Morganella morganii: beta-lactamase (EC 3.5.2.6).
  Cephalothin + H2O => Substituted beta-amino acid; rate law Michaelis-Menten; recombinant; pH 7, 30 °C; kcat/Km(Cephalothin) 1e+06 ± 2e+05 M^-1 s^-1, Km(Cephalothin) 0.000148 ± 1e-05 M, kcat 140 ± 35 s^-1
Mycobacterium tuberculosis: beta-lactamase (EC 3.5.2.6).
  H2O + Cephalothin => Substituted beta-amino acid; rate law Michaelis-Menten; pH 6, 37 °C; Km(Cephalothin) 0.000218 M, concentration(Cephalothin) 1.11e-05 to 0.0001 M, Vmax 1.333e-06 mol s^-1 g^-1
Mycobacterium tuberculosis: beta-lactamase (EC 3.5.2.6), blaC (A5U493). Source: Recombinant expression and characterization of the major beta-lactamase of Mycobacterium tuberculosis (PMID 9624479).
  Cephalothin + H2O => Substituted beta-amino acid; rate law Michaelis-Menten; recombinant; pH 6, 37 °C; concentration(Cephalothin) 1.11e-05 to 0.0001 M, Km(Cephalothin) 0.000308 M, kcat 8 s^-1, Vmax 0.0002467 mol s^-1 g^-1
Mycobacterium tuberculosis: beta-lactamase (EC 3.5.2.6), blaC (P9WKD3). Source: Irreversible inhibition of the Mycobacterium tuberculosis beta-lactamase by clavulanate (PMID 17915954).
  Cephalothin + H2O => Substituted beta-amino acid; rate law Michaelis-Menten; recombinant; Km(Cephalothin) 0.000152 ± 2.5e-05 M, concentration(unknown compound) 1.7e-09 to 3e-07 M, kcat/Km(Cephalothin) 5.333e+04 ± 1.333e+04 M^-1 s^-1, kcat 8.167 ± 1.667 s^-1
Nocardia asteroides: beta-lactamase (EC 3.5.2.6), bla (Q9EZQ7). Source: Molecular and biochemical analysis of AST-1, a class A beta-lactamase from Nocardia asteroides sensu stricto (PMID 11181374).
  Cephalothin + H2O => Substituted beta-amino acid; recombinant; pH 7, 37 °C; Km(Cephalothin) 2e-05 ± 1e-06 M
Nocardia farcinica: beta-lactamase (EC 3.5.2.6), bla (Q5YXD6). Source: Biochemical-genetic analysis and distribution of FAR-1, a class A beta-lactamase from Nocardia farcinica (PMID 10390216).
  H2O + Cephalothin => Substituted beta-amino acid; recombinant; pH 7, 30 °C; kcat/Km(Cephalothin) 1.3e-07 M s^-1, kcat 14 s^-1, Km(Cephalothin) 0.000104 M
Proteus mirabilis: beta-lactamase (EC 3.5.2.6).
  H2O + Cephalothin => Substituted beta-amino acid; pH 7, 37 °C; Km(Cephalothin) 7.9e-05 ± 1.2e-05 M, kcat 5 ± 1 s^-1, kcat/Km(Cephalothin) 6e+04 M^-1 s^-1
Providencia stuartii: beta-lactamase (EC 3.5.2.6), bla TEM-60 (O68473). Source: Ceftazidime and aztreonam resistance in Providencia stuartii: characterization of a natural TEM-derived extended-spectrum beta-lactamase, TEM-60 (PMID 9624494).
  H2O + Cephalothin => Substituted beta-amino acid; rate law Michaelis-Menten; recombinant; kcat/Km(Cephalothin) 6e+04 M^-1 s^-1, kcat 3 s^-1, Km(Cephalothin) 5.4e-05 M
Pseudomonas aeruginosa: beta-lactamase (EC 3.5.2.6).
  Cephalothin + H2O => Substituted beta-amino acid; pH 8.2; concentration(Cephalothin) 5e-05 to 0.0001 M, kcat/Km(Cephalothin) 2.5e-05 ± 2e-06 M^-1 s^-1, concentration(unknown compound) 0.0001 to 0.0002 mg/ml, kcat 430 ± 30 s^-1, Km(Cephalothin) 1.7e-05 ± 4e-07 M
  Cephalothin + H2O => Substituted beta-amino acid; rate law Michaelis-Menten; recombinant; pH 7, 30 °C; kcat/Km(Cephalothin) 2.69e+05 ± 1.3e+04 M^-1 s^-1, Km(Cephalothin) 4.6e-05 ± 3.1e-06 M, kcat 12.4 ± 0.3 s^-1
Pseudomonas aeruginosa: beta-lactamase (EC 3.5.2.6), blaVIM-13 (Q2HY42). Source: Characterization of the new metallo-beta-lactamase VIM-13 and its integron-borne gene from a Pseudomonas aeruginosa clinical isolate in Spain (PMID 18644957).
  Cephalothin + H2O => Substituted beta-amino acid; cofactor Zn2+; rate law Michaelis-Menten; recombinant; pH 7.5, 25 °C; kcat 656 ± 143 s^-1, kcat/Km(Cephalothin) 8.6e+06 M^-1 s^-1, Km(Cephalothin) 7.6e-05 ± 1.6e-05 M, concentration(Zn2+) 5e-05 M
Pseudomonas aeruginosa: beta-lactamase (EC 3.5.2.6), bla(BEL1) (Q3SAW3). Source: BEL-1, a novel clavulanic acid-inhibited extended-spectrum beta-lactamase, and the class 1 integron In120 in Pseudomonas aeruginosa (PMID 16127048).
  Cephalothin + H2O => Substituted beta-amino acid; recombinant; pH 7, 30 °C; kcat 150 s^-1, Km(Cephalothin) 0.00028 M, kcat/Km(Cephalothin) 5.4e+05 M^-1 s^-1
Pseudomonas aeruginosa: beta-lactamase (EC 3.5.2.6), blaVIM (Q9XAY4). Source: Characterization of the new metallo-beta-lactamase VIM-13 and its integron-borne gene from a Pseudomonas aeruginosa clinical isolate in Spain (PMID 18644957).
  Cephalothin + H2O => Substituted beta-amino acid; cofactor Zn2+; rate law Michaelis-Menten; recombinant; pH 7.5, 25 °C; kcat 449 ± 133 s^-1, kcat/Km(Cephalothin) 3.3e+06 M^-1 s^-1, Km(Cephalothin) 0.000135 ± 2.9e-05 M, concentration(Zn2+) 5e-05 M
Pseudomonas putida: beta-lactamase (EC 3.5.2.6), blaVIM-6 (Q8GCU7). Source: Characterisation of the metallo-beta-lactamase VIM-6 and its genetic support (PMID 18757180).
  H2O + Cephalothin => Substituted beta-amino acid; rate law Michaelis-Menten; recombinant; 30 °C; Km(Cephalothin) 8e-06 M, kcat/Km(Cephalothin) 5.8e+07 M^-1 s^-1, kcat 440 s^-1
Serratia fonticola: beta-lactamase (EC 3.5.2.6), P80545. Source: Characterization and amino acid sequence analysis of a new oxyimino cephalosporin-hydrolyzing class A beta-lactamase from Serratia fonticola CUV (PMID 9300809).
  H2O + Cephalothin => Substituted beta-amino acid; rate law Michaelis-Menten; recombinant; pH 7, 37 °C; Km(Cephalothin) 0.000175 M, kcat 7150 s^-1, kcat/Km(Cephalothin) 4.09e+07 M^-1 s^-1
Serratia marcescens: beta-lactamase (EC 3.5.2.6), ampC (P18539). Source: Properties of a class C beta-lactamase from Serratia marcescens (PMID 3548700).
  Cephalothin + H2O => Substituted beta-amino acid; rate law Michaelis-Menten; pH 8.2, 30 °C; concentration(Cephalothin) 0.0002 M, Km(Cephalothin) 6.7e-05 ± 4e-06 M, kcat 1100 ± 50 s^-1, kcat/Km(Cephalothin) 1.6e+07 M^-1 s^-1
Shewanella algae: beta-lactamase (EC 3.5.2.6), blaOXA-55 (Q6VCW0). Source: Genetic and biochemical characterization of a chromosome-encoded carbapenem-hydrolyzing ambler class D beta-lactamase from Shewanella algae (PMID 15105119).
  Cephalothin + H2O => Substituted beta-amino acid; recombinant; pH 7, 30 °C; kcat 0.6 s^-1, kcat/Km(Cephalothin) 1e+04 M^-1 s^-1, Km(Cephalothin) 7e-05 M
  Cephalothin + H2O => Substituted beta-amino acid; inhibited by Clavulanic acid
  H2O + Cephalothin => Substituted beta-amino acid; inhibited by Tazobactam
  H2O + Cephalothin => Substituted beta-amino acid; inhibited by Sulbactam
  H2O + Cephalothin => Substituted beta-amino acid; inhibited by NaCl
Shewanella frigidimarina: beta-lactamase (EC 3.5.2.6), bla (Q53BU0). Source: Genetic and biochemical characterization of the chromosome-encoded class B beta-lactamases from Shewanella livingstonensis (SLB-1) and Shewanella frigidimarina (SFB-1) (PMID 15772146).
  Cephalothin + H2O => Substituted beta-amino acid; rate law Michaelis-Menten; recombinant; pH 7, 30 °C; Km(Cephalothin) 8e-05 M
Shewanella livingstonensis: beta-lactamase (EC 3.5.2.6), bla (Q53BU1). Source: Genetic and biochemical characterization of the chromosome-encoded class B beta-lactamases from Shewanella livingstonensis (SLB-1) and Shewanella frigidimarina (SFB-1) (PMID 15772146).
  H2O + Cephalothin => Substituted beta-amino acid; rate law Michaelis-Menten; recombinant; pH 7, 30 °C; Km(Cephalothin) 1.2e-05 M
Staphylococcus aureus: beta-lactamase (EC 3.5.2.6), blaZ (P00807). Source: Characterization of four beta-lactamases produced by Staphylococcus aureus (PMID 1605608).
  Cephalothin + H2O => Substituted beta-amino acid; pH 6, 37 °C; kcat 0.015 ± 0.002 s^-1, concentration(Cephalothin) 1.11e-05 to 0.0001 M, Km(Cephalothin) 6.8e-06 ± 7e-07 M
  Cephalothin + H2O => Substituted beta-amino acid; pH 6, 37 °C; Km(Cephalothin) 6.2e-06 ± 1e-06 M, concentration(Cephalothin) 1.11e-05 to 0.0001 M, kcat 0.096 ± 0.005 s^-1
  Cephalothin + H2O => Substituted beta-amino acid; pH 6, 37 °C; Km(Cephalothin) 5.2e-06 ± 4e-07 M, concentration(Cephalothin) 1.11e-05 to 0.0001 M, kcat 0.095 ± 0.003 s^-1
  H2O + Cephalothin => Substituted beta-amino acid; pH 6, 37 °C; concentration(Cephalothin) 1.11e-05 to 0.0001 M, Km(Cephalothin) 4.7e-06 ± 1.2e-06 M, kcat 0.007 ± 0.001 s^-1
Stenotrophomonas maltophilia: beta-lactamase (EC 3.5.2.6).
  Cephalothin + H2O => Substituted beta-amino acid; rate law Michaelis-Menten; recombinant; pH 7, 25 °C; kcat/Km(Cephalothin) 9.2e+06 M^-1 s^-1, Km(Cephalothin) 8.9e-06 ± 1.5e-06 M, kcat 82 ± 5 s^-1, concentration(Cephalothin) 8.9e-06 to 8.9e-05 M
  H2O + Cephalothin => Substituted beta-amino acid; rate law Michaelis-Menten; recombinant; pH 7, 25 °C; kcat/Km(Cephalothin) 1.5e+06 M^-1 s^-1, concentration(Cephalothin) 4.3e-06 to 0.00043 M, kcat 65 ± 3 s^-1, Km(Cephalothin) 4.3e-05 ± 7e-06 M
Stenotrophomonas maltophilia: beta-lactamase (EC 3.5.2.6), P52700. Source: Probing substrate binding to metallo-beta-lactamase L1 from Stenotrophomonas maltophilia by using site-directed mutagenesis (PMID 11876827).
  Cephalothin + H2O => Substituted beta-amino acid; rate law Michaelis-Menten; recombinant; pH 7, 25 °C; kcat/Km(Cephalothin) 9.2e+06 M^-1 s^-1, kcat 82 ± 5 s^-1, Km(Cephalothin) 8.9e-06 ± 1.5e-06 M, concentration(Cephalothin) 8.9e-06 to 8.9e-05 M
  Cephalothin + H2O => Substituted beta-amino acid
  H2O + Cephalothin => Substituted beta-amino acid
Stenotrophomonas maltophilia: beta-lactamase (EC 3.5.2.6), P52700. Source: Probing the dynamics of a mobile loop above the active site of L1, a metallo-beta-lactamase from Stenotrophomonas maltophilia, via site-directed mutagenesis and stopped-flow fluorescence spectroscopy (PMID 15271998).
  H2O + Cephalothin => Substituted beta-amino acid; recombinant; pH 7, 25 °C; Km(Cephalothin) 8.9e-06 M, kcat 82 ± 5 s^-1
  Cephalothin + H2O => Substituted beta-amino acid
  H2O + Cephalothin => Substituted beta-amino acid